Drug: Bixalomer (JAN/USAN/INN)
KEGG drug D09586

Properties
* Formula: (C16H40N6)x. (C3H5ClO)y
* Component: 1,4-Butanediamine, N1,N1,N4,N4-tetrakis(3-aminopropyl)-, Epichlorohydrin

Efficacy
* Antihyperphosphatemic

Interactions
* DDI search

Classification
* Therapeutic category of drugs in Japan > 2  Agents affecting individual organs > 21  Cardiovascular agents > 219  Miscellaneous > 2190  Miscellaneous
* New drug approvals in Japan [br08318.html] > Drugs with new active ingredients

Comment
* Treatment of hyperphosphatemia
* Therapeutic category: 2190
* Product: D09586<JP>

Cross-references
* CAS: 851373-13-2
* PubChem: 124490326
* LigandBox: D09586
